Compound: 3-Hydroxyechinenone
KEGG compound C15966

Properties
Formula: C40H54O2
Exact mass: 566.4124
Mol weight: 566.85

Reactions
Echinenone + 2 Reduced ferredoxin + H+ + Oxygen <=> 3-Hydroxyechinenone + 2 Oxidized ferredoxin + H2O (R07562, EC 1.14.15.24)
beta-Cryptoxanthin + 2 Reduced acceptor + 2 Oxygen <=> 3-Hydroxyechinenone + 2 Acceptor + 3 H2O (R07565, EC 1.14.99.64)
3-Hydroxyechinenone + 2 Reduced acceptor + 2 Oxygen <=> Phoenicoxanthin + 2 Acceptor + 3 H2O (R07567, EC 1.14.99.63)
3-Hydroxyechinenone + 2 Reduced ferredoxin + H+ + Oxygen <=> Adonixanthin + 2 Oxidized ferredoxin + H2O (R07570, EC 1.14.15.24)

Pathways
Carotenoid biosynthesis (map00906)
Biosynthesis of secondary metabolites (map01110)

Classification
Lipids > PR  Prenol lipids > PR01 Isoprenoids > PR0107 C40 isoprenoids (tetraterpenes)

Cross-references
PubChem: 47205279
ChEBI: 80215
LIPIDMAPS: LMPR01070097
NIKKAJI: J652.597K
